MNXR149773: acyl-CoA:NADP+ trans-2-oxidoreductase

Reaction: NADP(+) + Acyl-CoA = trans-2,3-Dehydroacyl-CoA + NADPH
Not balanced or not checked.
Compounds:
- NADP(+) (MNXM5; chebi:58349), C21H25N7O17P3, charge -3, SMILES NC(=O)C1=CC=C[N+]([C@@H]2O[C@H](COP(=O)([O-])OP(=O)([O-])OC[C@H]3O[C@@H](N4C=NC5=C4N=CN=C5N)[C@H](OP(=O)([O-])[O-])[C@@H]3O)[C@@H](O)[C@H]2O)=C1
- Acyl-CoA (MNXM729259; keggC:C00040), C22H35N7O17P3S*, charge 0, SMILES [*]C(=O)SCCNC(=O)CCNC(=O)[C@H](O)C(C)(C)COP(=O)(O)OP(=O)(O)OC[C@H]1O[C@@H](N2C=NC3=C2N=CN=C3N)[C@H](O)[C@@H]1OP(=O)(O)O
- trans-2,3-Dehydroacyl-CoA (MNXM728528; keggC:C00658), C24H37N7O17P3S*, charge 0, SMILES [*]/C=C/C(=O)SCCNC(=O)CCNC(=O)[C@H](O)C(C)(C)COP(=O)(O)OP(=O)(O)OC[C@H]1O[C@@H](N2C=NC3=C2N=CN=C3N)[C@H](O)[C@@H]1OP(=O)(O)O
- NADPH (MNXM738702; chebi:57783), C21H26N7O17P3, charge -4, SMILES NC(=O)C1=CN([C@@H]2O[C@H](COP(=O)([O-])OP(=O)([O-])OC[C@H]3O[C@@H](N4C=NC5=C4N=CN=C5N)[C@H](OP(=O)([O-])[O-])[C@@H]3O)[C@@H](O)[C@H]2O)C=CC1
EC numbers: 1.3.1.38 (trans-2-enoyl-CoA reductase (NADPH))

The same reaction in each source database:
- KEGG R07162 (acyl-CoA:NADP+ trans-2-oxidoreductase): Acyl-CoA + NADP+ <=> trans-2,3-Dehydroacyl-CoA + NADPH + H+
